FMNL2: pathway-derived functional interactions
Reactome functional interaction network. Organism: Homo sapiens.

- FMNL2 is functionally linked, without direction, to [same complex, shared input] ACTB, ACTG1, CDC42, RHOC.